lipopolysaccharide, Escherichia coli O111 B4 (part 9 of 12)
Mus musculus, Comparative Toxicogenomics Database, MeSH C440499

- Chloroquine inhibits the reaction [lipopolysaccharide, Escherichia coli O111 B4 results in increased secretion of TNFRSF1B protein] (PMID 22341560)
- ethyl 6-(N-(2-chloro-4-fluorophenyl)sulfamoyl)cyclohex-1-ene-1-carboxylate inhibits the reaction [lipopolysaccharide, Escherichia coli O111 B4 results in decreased expression of TREM2 protein] (PMID 34516974)
- harpagide inhibits the reaction [lipopolysaccharide, Escherichia coli O111 B4 results in decreased expression of TREM2 protein] (PMID 34516974)
- [imoxin co-treated with lipopolysaccharide, Escherichia coli O111 B4] results in decreased expression of TRIM63 protein (PMID 30548229)
- imoxin inhibits the reaction [lipopolysaccharide, Escherichia coli O111 B4 results in increased expression of TRIM63 mRNA] (PMID 30548229)
- TRPV1 gene mutant form results in decreased susceptibility to lipopolysaccharide, Escherichia coli O111 B4 (PMID 21949157)
- Methylthiouracil inhibits the reaction [lipopolysaccharide, Escherichia coli O111 B4 results in decreased secretion of TSHB protein] (PMID 26298005)
- lipopolysaccharide, Escherichia coli O111 B4 promotes the reaction [nickel chloride results in increased expression of TSLP protein] (PMID 24670797)
- nickel chloride promotes the reaction [lipopolysaccharide, Escherichia coli O111 B4 results in increased expression of TSLP protein] (PMID 24670797)
- Dexamethasone inhibits the reaction [lipopolysaccharide, Escherichia coli O111 B4 results in increased expression of VCAM1 protein] (PMID 25080890)
- Rutin inhibits the reaction [lipopolysaccharide, Escherichia coli O111 B4 results in increased expression of VCAM1 protein] (PMID 25080890)
- N-(N-(3,5-difluorophenacetyl)alanyl)phenylglycine tert-butyl ester inhibits the reaction [lipopolysaccharide, Escherichia coli O111 B4 results in increased secretion of VEGFA protein] (PMID 21843347)
- Chloroquine inhibits the reaction [lipopolysaccharide, Escherichia coli O111 B4 results in increased secretion of XCL1 protein] (PMID 22341560)

Effects on cell and tissue processes:
- lipopolysaccharide, Escherichia coli O111 B4 results in increased 5'-nucleotidase activity, in Monocytes, Cell Line (PMID 27188793)
- nimesulide promotes the reaction [lipopolysaccharide, Escherichia coli O111 B4 results in increased 5'-nucleotidase activity], in Monocytes, Cell Line (PMID 27188793)
- lipopolysaccharide, Escherichia coli O111 B4 affects acetaldehyde metabolic process, in Colon (PMID 38729284)
- [lipopolysaccharide, Escherichia coli O111 B4 affects acetaldehyde metabolic process] which results in increased abundance of phenylacetaldehyde, in Colon (PMID 38729284)
- lipopolysaccharide, Escherichia coli O111 B4 affects amino acid metabolic process, in Colon (PMID 38729284)
- [lipopolysaccharide, Escherichia coli O111 B4 affects amino acid metabolic process] which results in increased abundance of Glutamine, in Colon (PMID 38729284)
- [lipopolysaccharide, Escherichia coli O111 B4 affects amino acid metabolic process] which results in increased abundance of Leucine, in Colon (PMID 38729284)
- [lipopolysaccharide, Escherichia coli O111 B4 affects amino acid metabolic process] which results in increased abundance of Phenylalanine, in Colon (PMID 38729284)
- [Galactosamine co-treated with lipopolysaccharide, Escherichia coli O111 B4] results in increased apoptotic process, in Liver (PMID 28125915)
- nilotinib inhibits the reaction [[Galactosamine co-treated with lipopolysaccharide, Escherichia coli O111 B4] results in increased apoptotic process], in Liver (PMID 28125915)
- lipopolysaccharide, Escherichia coli O111 B4 affects arachidonic acid metabolic process, in Lung (PMID 33900070)
- [lipopolysaccharide, Escherichia coli O111 B4 affects arachidonic acid metabolic process] which results in increased abundance of anandamide, in Lung (PMID 33900070)
- [lipopolysaccharide, Escherichia coli O111 B4 affects arachidonic acid metabolic process] which results in increased abundance of glyceryl 2-arachidonate, in Lung (PMID 33900070)
- lipopolysaccharide, Escherichia coli O111 B4 results in increased astrocyte development, in Hippocampus (PMID 28984087)
- lipopolysaccharide, Escherichia coli O111 B4 results in increased astrocyte development, in Substantia Nigra (PMID 28984087)
- Plant Extracts inhibits the reaction [lipopolysaccharide, Escherichia coli O111 B4 results in increased astrocyte development], in Hippocampus (PMID 28984087)
- Plant Extracts inhibits the reaction [lipopolysaccharide, Escherichia coli O111 B4 results in increased astrocyte development], in Substantia Nigra (PMID 28984087)
- Quercetin inhibits the reaction [lipopolysaccharide, Escherichia coli O111 B4 results in increased astrocyte development], in Hippocampus (PMID 28984087)
- Quercetin inhibits the reaction [lipopolysaccharide, Escherichia coli O111 B4 results in increased astrocyte development], in Substantia Nigra (PMID 28984087)
- lipopolysaccharide, Escherichia coli O111 B4 affects ATP metabolic process, in Liver (PMID 32590029)
- [lipopolysaccharide, Escherichia coli O111 B4 affects ATP metabolic process] which results in decreased abundance of Adenosine Triphosphate, in Liver (PMID 32590029)
- lipopolysaccharide, Escherichia coli O111 B4 results in decreased B cell homeostasis, in Blood, B-Lymphocytes (PMID 34717031)
- lipopolysaccharide, Escherichia coli O111 B4 results in decreased calcium channel activity, in CA1 Region, Hippocampal, Neurons (PMID 36804394)
- PINK1 protein affects the reaction [lipopolysaccharide, Escherichia coli O111 B4 results in decreased calcium channel activity], in CA1 Region, Hippocampal, Neurons (PMID 36804394)
- lipopolysaccharide, Escherichia coli O111 B4 affects carbohydrate metabolic process, in Colon (PMID 38729284)
- [lipopolysaccharide, Escherichia coli O111 B4 affects carbohydrate metabolic process] which results in increased abundance of Trehalose, in Colon (PMID 38729284)
- lipopolysaccharide, Escherichia coli O111 B4 affects carboxylic acid metabolic process, in Colon (PMID 38729284)
- [lipopolysaccharide, Escherichia coli O111 B4 affects carboxylic acid metabolic process] which results in increased abundance of poliumoside, in Colon (PMID 38729284)
- [Adenosine Triphosphate co-treated with lipopolysaccharide, Escherichia coli O111 B4] results in increased cell death, in RAW 264.7 Cells (PMID 33929904)
- [lipopolysaccharide, Escherichia coli O111 B4 co-treated with Adenosine Triphosphate] results in increased cell death, in Bone Marrow, Macrophages, Cells, Cultured (PMID 36577999)
- lonidamine inhibits the reaction [[lipopolysaccharide, Escherichia coli O111 B4 co-treated with Adenosine Triphosphate] results in increased cell death], in Bone Marrow, Macrophages, Cells, Cultured (PMID 36577999)
- [Genistein results in decreased cell population proliferation] inhibits the reaction [lipopolysaccharide, Escherichia coli O111 B4 results in increased nitric oxide biosynthetic process], in Macrophages, Cell Line, Tumor (PMID 25447760)
- [Genistein results in decreased cell population proliferation] inhibits the reaction [lipopolysaccharide, Escherichia coli O111 B4 results in increased prostaglandin biosynthetic process], in Macrophages, Cell Line, Tumor (PMID 25447760)
- (+)-JQ1 compound inhibits the reaction [lipopolysaccharide, Escherichia coli O111 B4 results in increased cell population proliferation], in Spleen, B-Lymphocytes (PMID 24319289)
- lipopolysaccharide, Escherichia coli O111 B4 results in increased cell population proliferation, in Spleen, B-Lymphocytes (PMID 24319289)
- lipopolysaccharide, Escherichia coli O111 B4 results in increased cell population proliferation, in B-Lymphocytes, Cells, Cultured (PMID 28499610)
- lipopolysaccharide, Escherichia coli O111 B4 results in decreased cell redox homeostasis, in Adrenal Glands (PMID 27052214)
- [lipopolysaccharide, Escherichia coli O111 B4 results in decreased cell redox homeostasis] which results in decreased abundance of Antioxidants, in Adrenal Glands (PMID 27052214)
- Resveratrol inhibits the reaction [lipopolysaccharide, Escherichia coli O111 B4 results in decreased cell redox homeostasis], in Adrenal Glands (PMID 27052214)
- Resveratrol inhibits the reaction [[lipopolysaccharide, Escherichia coli O111 B4 results in decreased cell redox homeostasis] which results in decreased abundance of Antioxidants], in Adrenal Glands (PMID 27052214)
- lipopolysaccharide, Escherichia coli O111 B4 affects cellular calcium ion homeostasis, in CA1 Region, Hippocampal, Neurons (PMID 36804394)
- [lipopolysaccharide, Escherichia coli O111 B4 affects cellular calcium ion homeostasis] which results in increased abundance of Calcium, in CA1 Region, Hippocampal, Neurons (PMID 36804394)
- lipopolysaccharide, Escherichia coli O111 B4 affects the reaction [[PINK1 protein affects cellular calcium ion homeostasis] which affects the abundance of Calcium], in CA1 Region, Hippocampal, Neurons (PMID 36804394)
- PINK1 protein affects the reaction [[lipopolysaccharide, Escherichia coli O111 B4 affects cellular calcium ion homeostasis] which results in increased abundance of Calcium], in CA1 Region, Hippocampal, Neurons (PMID 36804394)
- cirsilineol inhibits the reaction [lipopolysaccharide, Escherichia coli O111 B4 results in increased cellular metabolic process], in RAW 264.7 Cells (PMID 33949057)
- lipopolysaccharide, Escherichia coli O111 B4 affects the reaction [bromotriethylstannane results in decreased cellular metabolic process], in RAW 264.7 Cells (PMID 33929904)
- lipopolysaccharide, Escherichia coli O111 B4 results in decreased cellular metabolic process, in Microglia, Cell Line, Transformed (PMID 36924863)
- lipopolysaccharide, Escherichia coli O111 B4 results in increased cellular metabolic process, in RAW 264.7 Cells (PMID 33949057)
- yufengningxin inhibits the reaction [lipopolysaccharide, Escherichia coli O111 B4 results in decreased cellular metabolic process], in Microglia, Cell Line, Transformed (PMID 36924863)
- lipopolysaccharide, Escherichia coli O111 B4 affects cellular nitric oxide homeostasis, in RAW 264.7 Cells (PMID 36008994)
- [lipopolysaccharide, Escherichia coli O111 B4 affects cellular nitric oxide homeostasis] which results in increased export of Nitrites, in RAW 264.7 Cells, Extracellular Fluid (PMID 36008994)
- ALDH2 protein affects the reaction [[Formaldehyde affects the susceptibility to lipopolysaccharide, Escherichia coli O111 B4] which affects cellular respiration], in Macrophages (PMID 37638564)
- ALDH2 protein affects the reaction [[Formaldehyde affects the susceptibility to lipopolysaccharide, Escherichia coli O111 B4] which affects cellular respiration], in RAW 264.7 Cells (PMID 37638564)
- [Formaldehyde affects the susceptibility to lipopolysaccharide, Escherichia coli O111 B4] which affects cellular respiration, in Macrophages (PMID 37638564)
- [Formaldehyde affects the susceptibility to lipopolysaccharide, Escherichia coli O111 B4] which affects cellular respiration, in RAW 264.7 Cells (PMID 37638564)
- SYP-5 compound affects the reaction [ALDH2 protein affects the reaction [[Formaldehyde affects the susceptibility to lipopolysaccharide, Escherichia coli O111 B4] which affects cellular respiration]], in RAW 264.7 Cells (PMID 37638564)
- SYP-5 compound affects the reaction [[Formaldehyde affects the susceptibility to lipopolysaccharide, Escherichia coli O111 B4] which affects cellular respiration], in RAW 264.7 Cells (PMID 37638564)
- lipopolysaccharide, Escherichia coli O111 B4 results in decreased cerebral cortex neuron differentiation, in Hippocampus, Neural Stem Cells (PMID 30465881)
- O-1602 compound inhibits the reaction [lipopolysaccharide, Escherichia coli O111 B4 results in increased cerebral cortex neuron differentiation], in Hippocampus, Neural Stem Cells (PMID 30465881)
- 2-(7-(3,4-dimethoxyphenyl)imidazo(1,2-c)pyrimidin-5-ylamino)nicotinamide inhibits the reaction [lipopolysaccharide, Escherichia coli O111 B4 affects cognition] (PMID 35681471)
- lipopolysaccharide, Escherichia coli O111 B4 affects cognition, in Hippocampus (PMID 36804394)
- lipopolysaccharide, Escherichia coli O111 B4 affects cognition (PMID 35681471)
- PINK1 protein affects the reaction [lipopolysaccharide, Escherichia coli O111 B4 affects cognition], in Hippocampus (PMID 36804394)
- lipopolysaccharide, Escherichia coli O111 B4 results in increased collagen biosynthetic process, in Lung (PMID 25234611)
- Resveratrol inhibits the reaction [lipopolysaccharide, Escherichia coli O111 B4 results in increased collagen biosynthetic process], in Lung (PMID 25234611)
- Curcumin inhibits the reaction [[[Ovalbumin co-treated with lipopolysaccharide, Escherichia coli O111 B4] results in increased collagen fibril organization] which results in increased abundance of Hydroxyproline], in Lung (PMID 34998855)
- [Dexamethasone co-treated with Curcumin] inhibits the reaction [[[Ovalbumin co-treated with lipopolysaccharide, Escherichia coli O111 B4] results in increased collagen fibril organization] which results in increased abundance of Hydroxyproline], in Lung (PMID 34998855)
- [Ovalbumin co-treated with lipopolysaccharide, Escherichia coli O111 B4] results in increased collagen fibril organization, in Lung (PMID 34998855)
- [[Ovalbumin co-treated with lipopolysaccharide, Escherichia coli O111 B4] results in increased collagen fibril organization] which results in increased abundance of Hydroxyproline, in Lung (PMID 34998855)
- Curcumin inhibits the reaction [[[Ovalbumin co-treated with lipopolysaccharide, Escherichia coli O111 B4] affects creatine metabolic process] which results in increased abundance of Creatine], in Serum (PMID 34998855)
- [Dexamethasone co-treated with Curcumin] inhibits the reaction [[[Ovalbumin co-treated with lipopolysaccharide, Escherichia coli O111 B4] affects creatine metabolic process] which results in increased abundance of Creatine], in Serum (PMID 34998855)
- Dexamethasone inhibits the reaction [[[Ovalbumin co-treated with lipopolysaccharide, Escherichia coli O111 B4] affects creatine metabolic process] which results in increased abundance of Creatine], in Serum (PMID 34998855)
- [Ovalbumin co-treated with lipopolysaccharide, Escherichia coli O111 B4] affects creatine metabolic process, in Serum (PMID 34998855)
- [[Ovalbumin co-treated with lipopolysaccharide, Escherichia coli O111 B4] affects creatine metabolic process] which results in increased abundance of Creatine, in Serum (PMID 34998855)
- lipopolysaccharide, Escherichia coli O111 B4 results in increased cytokine production involved in inflammatory response, in Macrophages, Cell Line (PMID 23597450)
- prunetin inhibits the reaction [lipopolysaccharide, Escherichia coli O111 B4 results in increased cytokine production involved in inflammatory response], in Macrophages, Cell Line (PMID 23597450)
- [Chlorpyrifos co-treated with lipopolysaccharide, Escherichia coli O111 B4] affects dendritic cell homeostasis, in Lung (PMID 33900070)
- lipopolysaccharide, Escherichia coli O111 B4 affects dendritic cell homeostasis, in Lung (PMID 33900070)
- kaempferol inhibits the reaction [[lipopolysaccharide, Escherichia coli O111 B4 results in increased detection of oxidative stress] which results in increased abundance of Malondialdehyde], in Lung (PMID 38823539)
- lipopolysaccharide, Escherichia coli O111 B4 results in increased detection of oxidative stress, in Microglia, Cell Line, Transformed (PMID 34624533)
- lipopolysaccharide, Escherichia coli O111 B4 results in increased detection of oxidative stress, in Lung (PMID 38823539)
- lipopolysaccharide, Escherichia coli O111 B4 results in increased detection of oxidative stress, in RAW 264.7 Cells (PMID 36577154)
- [lipopolysaccharide, Escherichia coli O111 B4 results in increased detection of oxidative stress] which results in increased abundance of Malondialdehyde, in Lung (PMID 38823539)
- [lipopolysaccharide, Escherichia coli O111 B4 results in increased detection of oxidative stress] which results in increased abundance of Nitric Oxide, in Microglia, Cell Line, Transformed (PMID 34624533)
- [lipopolysaccharide, Escherichia coli O111 B4 results in increased detection of oxidative stress] which results in increased abundance of Nitrites, in RAW 264.7 Cells (PMID 36577154)
- nuciferine inhibits the reaction [[lipopolysaccharide, Escherichia coli O111 B4 results in increased detection of oxidative stress] which results in increased abundance of Nitrites], in RAW 264.7 Cells (PMID 36577154)
- Dexamethasone affects the reaction [lipopolysaccharide, Escherichia coli O111 B4 affects detection of symbiotic bacterium], in Intestines (PMID 38729284)
- forsythiaside affects the reaction [lipopolysaccharide, Escherichia coli O111 B4 affects detection of symbiotic bacterium], in Intestines (PMID 38729284)
- lipopolysaccharide, Escherichia coli O111 B4 affects detection of symbiotic bacterium, in Intestines (PMID 38729284)
- lipopolysaccharide, Escherichia coli O111 B4 results in increased endocytosis, in RAW 264.7 Cells (PMID 22341560)
- [lipopolysaccharide, Escherichia coli O111 B4 results in increased endocytosis] which results in increased receptor internalization, in RAW 264.7 Cells (PMID 22341560)
- [[lipopolysaccharide, Escherichia coli O111 B4 results in increased endocytosis] which results in increased receptor internalization] which affects the localization of TLR4 protein, in RAW 264.7 Cells (PMID 22341560)
- monodansylcadaverine inhibits the reaction [lipopolysaccharide, Escherichia coli O111 B4 results in increased endocytosis], in RAW 264.7 Cells (PMID 22341560)
- monodansylcadaverine inhibits the reaction [[lipopolysaccharide, Escherichia coli O111 B4 results in increased endocytosis] which results in increased receptor internalization], in RAW 264.7 Cells (PMID 22341560)
- monodansylcadaverine inhibits the reaction [[[lipopolysaccharide, Escherichia coli O111 B4 results in increased endocytosis] which results in increased receptor internalization] which affects the localization of TLR4 protein], in RAW 264.7 Cells (PMID 22341560)
- N'-(3,4-dihydroxybenzylidene)-3-hydroxy-2-naphthahydrazide inhibits the reaction [lipopolysaccharide, Escherichia coli O111 B4 results in increased endocytosis], in RAW 264.7 Cells (PMID 22341560)
- N'-(3,4-dihydroxybenzylidene)-3-hydroxy-2-naphthahydrazide inhibits the reaction [[lipopolysaccharide, Escherichia coli O111 B4 results in increased endocytosis] which results in increased receptor internalization], in RAW 264.7 Cells (PMID 22341560)
- N'-(3,4-dihydroxybenzylidene)-3-hydroxy-2-naphthahydrazide inhibits the reaction [[[lipopolysaccharide, Escherichia coli O111 B4 results in increased endocytosis] which results in increased receptor internalization] which affects the localization of TLR4 protein], in RAW 264.7 Cells (PMID 22341560)
- kaempferol inhibits the reaction [[lipopolysaccharide, Escherichia coli O111 B4 results in decreased endothelial cell-cell adhesion] which results in increased uptake of Evans Blue], in Lung (PMID 38823539)
- lipopolysaccharide, Escherichia coli O111 B4 results in decreased endothelial cell-cell adhesion, in Lung (PMID 38823539)
- [lipopolysaccharide, Escherichia coli O111 B4 results in decreased endothelial cell-cell adhesion] which results in increased uptake of Evans Blue, in Lung (PMID 38823539)
- lipopolysaccharide, Escherichia coli O111 B4 results in increased epigenetic regulation of gene expression, in RAW 264.7 Cells (PMID 36537648)
- [lipopolysaccharide, Escherichia coli O111 B4 results in increased epigenetic regulation of gene expression] which results in decreased expression of IL4I1 mRNA, in RAW 264.7 Cells (PMID 36537648)
- [lipopolysaccharide, Escherichia coli O111 B4 results in increased epigenetic regulation of gene expression] which results in increased expression of CEBPB mRNA, in RAW 264.7 Cells (PMID 36537648)
- lipopolysaccharide, Escherichia coli O111 B4 results in increased epithelial to mesenchymal transition, in Lung (PMID 25234611)
- Resveratrol inhibits the reaction [lipopolysaccharide, Escherichia coli O111 B4 results in increased epithelial to mesenchymal transition], in Lung (PMID 25234611)
- Dexamethasone inhibits the reaction [[lipopolysaccharide, Escherichia coli O111 B4 affects establishment of localization in cell] which affects the localization of FITC-albumin], in Mammary Glands, Animal (PMID 38729284)
- forsythiaside inhibits the reaction [[lipopolysaccharide, Escherichia coli O111 B4 affects establishment of localization in cell] which affects the localization of FITC-albumin], in Mammary Glands, Animal (PMID 38729284)
- lipopolysaccharide, Escherichia coli O111 B4 affects establishment of localization in cell, in Mammary Glands, Animal (PMID 38729284)
- [lipopolysaccharide, Escherichia coli O111 B4 affects establishment of localization in cell] which affects the localization of FITC-albumin, in Mammary Glands, Animal (PMID 38729284)
- lipopolysaccharide, Escherichia coli O111 B4 affects flavonoid metabolic process, in Colon (PMID 38729284)
- [lipopolysaccharide, Escherichia coli O111 B4 affects flavonoid metabolic process] which results in increased abundance of Genistein, in Colon (PMID 38729284)
- dimethylglycine inhibits the reaction [lipopolysaccharide, Escherichia coli O111 B4 results in decreased glutathione biosynthetic process], in Liver, Mitochondria (PMID 27171376)
- lipopolysaccharide, Escherichia coli O111 B4 results in decreased glutathione biosynthetic process, in Liver, Mitochondria (PMID 27171376)
- [Galactosamine co-treated with lipopolysaccharide, Escherichia coli O111 B4] affects glutathione metabolic process, in Liver (PMID 28125915)
- [[Galactosamine co-treated with lipopolysaccharide, Escherichia coli O111 B4] affects glutathione metabolic process] which results in decreased abundance of Glutathione, in Liver (PMID 28125915)
- lipopolysaccharide, Escherichia coli O111 B4 affects glutathione metabolic process, in Foot, Skin (PMID 25980587)
- [lipopolysaccharide, Escherichia coli O111 B4 affects glutathione metabolic process] which results in decreased abundance of Glutathione, in Foot, Skin (PMID 25980587)
- nilotinib inhibits the reaction [[[Galactosamine co-treated with lipopolysaccharide, Escherichia coli O111 B4] affects glutathione metabolic process] which results in decreased abundance of Glutathione], in Liver (PMID 28125915)
- vinpocetine inhibits the reaction [lipopolysaccharide, Escherichia coli O111 B4 affects glutathione metabolic process], in Foot, Skin (PMID 25980587)
- vinpocetine inhibits the reaction [[lipopolysaccharide, Escherichia coli O111 B4 affects glutathione metabolic process] which results in decreased abundance of Glutathione], in Foot, Skin (PMID 25980587)
- dimethylglycine inhibits the reaction [lipopolysaccharide, Escherichia coli O111 B4 results in decreased glutathione peroxidase activity], in Liver, Mitochondria (PMID 27171376)
- lipopolysaccharide, Escherichia coli O111 B4 results in decreased glutathione peroxidase activity, in Liver, Mitochondria (PMID 27171376)
- ALDH2 protein affects the reaction [[Formaldehyde affects the susceptibility to lipopolysaccharide, Escherichia coli O111 B4] which affects glycolytic process], in Macrophages (PMID 37638564)
- ALDH2 protein affects the reaction [[Formaldehyde affects the susceptibility to lipopolysaccharide, Escherichia coli O111 B4] which affects glycolytic process], in RAW 264.7 Cells (PMID 37638564)
- [Formaldehyde affects the susceptibility to lipopolysaccharide, Escherichia coli O111 B4] which affects glycolytic process, in Macrophages (PMID 37638564)
- [Formaldehyde affects the susceptibility to lipopolysaccharide, Escherichia coli O111 B4] which affects glycolytic process, in RAW 264.7 Cells (PMID 37638564)
- SYP-5 compound affects the reaction [ALDH2 protein affects the reaction [[Formaldehyde affects the susceptibility to lipopolysaccharide, Escherichia coli O111 B4] which affects glycolytic process]], in RAW 264.7 Cells (PMID 37638564)
- SYP-5 compound affects the reaction [[Formaldehyde affects the susceptibility to lipopolysaccharide, Escherichia coli O111 B4] which affects glycolytic process], in RAW 264.7 Cells (PMID 37638564)
- lipopolysaccharide, Escherichia coli O111 B4 affects heterocycle metabolic process, in Colon (PMID 38729284)
- [lipopolysaccharide, Escherichia coli O111 B4 affects heterocycle metabolic process] which results in decreased abundance of miglitol, in Colon (PMID 38729284)
- [lipopolysaccharide, Escherichia coli O111 B4 affects heterocycle metabolic process] which results in increased abundance of bosutinib, in Colon (PMID 38729284)
- lipopolysaccharide, Escherichia coli O111 B4 results in increased histone H3 acetylation, in Macrophages, Cell Line (PMID 26718586)
- GSK-J4 inhibits the reaction [lipopolysaccharide, Escherichia coli O111 B4 results in decreased histone H3-K4 demethylation, trimethyl-H3-K4-specific], in Lung, Macrophages (PMID 36537648)
- lipopolysaccharide, Escherichia coli O111 B4 results in decreased histone H3-K4 demethylation, trimethyl-H3-K4-specific, in Lung, Macrophages (PMID 36537648)
- lipopolysaccharide, Escherichia coli O111 B4 results in increased histone H4 acetylation, in Macrophages, Cell Line (PMID 26718586)
- lipopolysaccharide, Escherichia coli O111 B4 affects hypoxanthine metabolic process, in Colon (PMID 38729284)
- [lipopolysaccharide, Escherichia coli O111 B4 affects hypoxanthine metabolic process] which results in decreased abundance of Hypoxanthine, in Colon (PMID 38729284)
- [lipopolysaccharide, Escherichia coli O111 B4 co-treated with Galactose] affects I-kappaB kinase/NF-kappaB signaling (PMID 23535186)
- scoparone inhibits the reaction [[Galactose co-treated with lipopolysaccharide, Escherichia coli O111 B4] affects I-kappaB kinase/NF-kappaB signaling] (PMID 23535186)
- lipopolysaccharide, Escherichia coli O111 B4 results in increased I-kappaB phosphorylation, in Macrophages, Cell Line (PMID 23597450)
- prunetin inhibits the reaction [lipopolysaccharide, Escherichia coli O111 B4 results in increased I-kappaB phosphorylation], in Macrophages, Cell Line (PMID 23597450)
- [Adenosine Triphosphate co-treated with lipopolysaccharide, Escherichia coli O111 B4] results in increased inflammasome complex, in RAW 264.7 Cells (PMID 33929904)
- [bromotriethylstannane co-treated with lipopolysaccharide, Escherichia coli O111 B4] results in increased inflammasome complex, in RAW 264.7 Cells (PMID 33929904)
- [trimethyltin hydroxide co-treated with lipopolysaccharide, Escherichia coli O111 B4] results in increased inflammasome complex, in RAW 264.7 Cells (PMID 33929904)
- alkannin inhibits the reaction [lipopolysaccharide, Escherichia coli O111 B4 results in increased inflammatory response], in Lung (PMID 30924981)
- Dexamethasone inhibits the reaction [lipopolysaccharide, Escherichia coli O111 B4 results in increased inflammatory response], in Lung (PMID 30924981)
- diallyl disulfide inhibits the reaction [lipopolysaccharide, Escherichia coli O111 B4 results in increased inflammatory response], in Liver (PMID 34896185)
- Dronabinol inhibits the reaction [lipopolysaccharide, Escherichia coli O111 B4 results in increased inflammatory response] (PMID 32385136)
- fasudil inhibits the reaction [lipopolysaccharide, Escherichia coli O111 B4 results in increased inflammatory response], in Lung (PMID 30924981)
- [Galactosamine co-treated with lipopolysaccharide, Escherichia coli O111 B4] results in increased inflammatory response, in Liver (PMID 28125915)
- IL10RA protein affects the reaction [lipopolysaccharide, Escherichia coli O111 B4 results in increased inflammatory response] (PMID 32385136)
- lipopolysaccharide, Escherichia coli O111 B4 results in increased inflammatory response, in Lung (PMID 30924981, 31029725)
- lipopolysaccharide, Escherichia coli O111 B4 results in increased inflammatory response, in Liver (PMID 31029725, 32590029, 34896185)
- lipopolysaccharide, Escherichia coli O111 B4 results in increased inflammatory response (PMID 32385136)
- nilotinib inhibits the reaction [[Galactosamine co-treated with lipopolysaccharide, Escherichia coli O111 B4] results in increased inflammatory response], in Liver (PMID 28125915)
- Plant Extracts inhibits the reaction [lipopolysaccharide, Escherichia coli O111 B4 results in increased inflammatory response], in Lung (PMID 31029725)
- Plant Extracts inhibits the reaction [lipopolysaccharide, Escherichia coli O111 B4 results in increased inflammatory response], in Liver (PMID 31029725)
- bromotriethylstannane inhibits the reaction [lipopolysaccharide, Escherichia coli O111 B4 results in increased interleukin-1 receptor activity], in RAW 264.7 Cells (PMID 33929904)
- lipopolysaccharide, Escherichia coli O111 B4 results in increased interleukin-1 receptor activity, in RAW 264.7 Cells (PMID 33929904)
- Curcumin inhibits the reaction [[Ovalbumin co-treated with lipopolysaccharide, Escherichia coli O111 B4] results in increased lactate dehydrogenase activity], in Serum (PMID 34998855)
